ModelSEED model template for archaea, version 6. Each reaction is followed by the functional roles that bring it into a model.

L-Glutamate [extracellular] + H+ [extracellular] <=> L-Glutamate [cytosol] + H+ [cytosol] (rxn05297; conditional)
  requires: Proton/glutamate symport protein OR Glutamate-aspartate carrier protein OR Proton/aspartate symporter OR Proton/glutamate symporter

Name of this pathway: Miscellaneous